MNXR136398: Peptidoglycan-subunit-synthesis

Reaction: di-trans,octa-cis-undecaprenyl diphosphate + Peptidoglycan subunit (for Mycobacterium tuberculosis) = beta-D-GlcNAc-(1->4)-Mur2Ac(oyl-L-Ala-gamma-D-Glu-L-Lys-D-Ala-D-Ala)-di-trans,octa-cis-undecaprenyl diphosphate
Not balanced or not checked.

The same reaction in each source database:
- ModelSEED rxn10779 (Peptidoglycan-subunit-synthesis; PPTGS_TB2; Peptidoglycan subunit synthesis): Undecaprenyl-diphospho-N-acetylmuramoyl-(N-acetylglucosamine)-L-alanyl-gamma-D-glutamyl-L-lysyl-D-alanyl-D-alanine = Bactoprenyl diphosphate + peptidoglycan subunit (for Mycobacterium tuberculosis)
